Solute carrier family 15 member 3 (gene SLC15A3, UniProt Q8IY34, HMDBP13950); also called Osteoclast transporter, Peptide transporter 3, Peptide/histidine transporter 2

Organism: Homo sapiens
Specific function: Proton-coupled amino-acid transporter that transports free histidine and certain di- and tripeptides, and is involved in innate immune response (By similarity). Also able to transport carnosine (PubMed:31073693). Involved in the detection of microbial pathogens by toll-like receptors (TLRs) and NOD-like receptors (NLRs), probably by mediating transport of bacterial peptidoglycans across the endolysosomal membrane: catalyzes the transport of certain bacterial peptidoglycans, such as muramyl dipeptide (MDP), the NOD2 ligand (By similarity).
Domains: PTR2 (PF00854)

Gene Ontology
Biological process: innate immune response; protein transport; ion transport; dipeptide import across plasma membrane; peptidoglycan transport; positive regulation of nucleotide-binding oligomerization domain containing 2 signaling pathway
Cellular component: integral to membrane; intracellular membrane-bounded organelle; endosome membrane; lysosomal membrane
Molecular function: symporter activity; dipeptide transmembrane transporter activity; peptidoglycan transmembrane transporter activity

References
PMID 15489334, PMID 16554811, PMID 17897319, PMID 31073693